Organism: Homo sapiens
Source: CORUM
Purification: affinity chromatography technology; anti bait coimmunoprecipitation; cosedimentation through density gradient
Reference: PMID 14559996

Subunits (12):
- ACTL6A (actin like 6A): Actin-like protein 6A
- ARID1A (AT-rich interaction domain 1A): AT-rich interactive domain-containing protein 1A
- HDAC2 (histone deacetylase 2): Histone deacetylase 2
- PRMT5 (protein arginine methyltransferase 5): Protein arginine N-methyltransferase 5
- SIN3A (SIN3 transcription regulator family member A): Paired amphipathic helix protein Sin3a
- SMARCA2 (SWI/SNF related BAF chromatin remodeling complex subunit ATPase 2): Probable global transcription activator SNF2L2
- SMARCB1 (SWI/SNF related BAF chromatin remodeling complex subunit B1): SWI/SNF-related matrix-associated actin-dependent regulator of chromatin subfamily B member 1
- SMARCC1 (SWI/SNF related BAF chromatin remodeling complex subunit C1): SWI/SNF complex subunit SMARCC1
- SMARCC2 (SWI/SNF related BAF chromatin remodeling complex subunit C2): SWI/SNF complex subunit SMARCC2
- SMARCD1 (SWI/SNF related BAF chromatin remodeling complex subunit D1): SWI/SNF-related matrix-associated actin-dependent regulator of chromatin subfamily D member 1
- SMARCD2 (SWI/SNF related BAF chromatin remodeling complex subunit D2): SWI/SNF-related matrix-associated actin-dependent regulator of chromatin subfamily D member 2
- SMARCE1 (SWI/SNF related BAF chromatin remodeling complex subunit E1): SWI/SNF-related matrix-associated actin-dependent regulator of chromatin subfamily E member 1

Complex: BRM-SIN3A-HDAC complex
Synonyms: BRM-Sin3A-HDAC containing SWI/SNF remodeling complex
Functions: nucleus; DNA topological change; regulation of DNA-templated transcription; protein deacetylation; protein methylation; chromosome organization; regulation of RNA biosynthetic process
